Organism: Buchnera aphidicola subsp. Acyrthosiphon pisum (strain 5A)

Sub-pathway: isopentenyl diphosphate from 1-deoxy-D-xylulose 5-phosphate
Step 1 of 6: 1-deoxy-D-xylulose 5-phosphate reductoisomerase, gene dxr (BUAP5A_230), UniProt B8D932, EC 1.1.1.267
  1-deoxy-D-xylulose 5-phosphate + NADPH + H(+) => 2-C-methyl-D-erythritol 4-phosphate + NADP(+) [RHEA:13717]
  Cofactors: Mg(2+), Mn(2+)
  Evidence for the pathway: by sequence model
Step 4 of 6: 2-C-methyl-D-erythritol 2,4-cyclodiphosphate synthase, gene ispF (BUAP5A_412), UniProt B8D9J7, EC 4.6.1.12
  4-CDP-2-C-methyl-D-erythritol 2-phosphate = 2-C-methyl-D-erythritol 2,4-cyclic diphosphate + CMP [RHEA:23864]
  Cofactors: a divalent metal cation
  Function: Involved in the biosynthesis of isopentenyl diphosphate (IPP) and dimethylallyl diphosphate (DMAPP), two major building blocks of isoprenoid compounds. Catalyzes the conversion of 4-diphosphocytidyl-2-C-methyl-D-erythritol 2-phosphate (CDP-ME2P) to 2-C-methyl-D-erythritol 2,4-cyclodiphosphate (ME-CPP) with a corresponding release of cytidine 5-monophosphate (CMP).
  Evidence for the pathway: by sequence model
Step 6 of 6: 4-hydroxy-3-methylbut-2-enyl diphosphate reductase, gene ispH (BUAP5A_145), UniProt B8D8U8, EC 1.17.7.4
  isopentenyl diphosphate + 2 oxidized [2Fe-2S]-[ferredoxin] + H2O = (2E)-4-hydroxy-3-methylbut-2-enyl diphosphate + 2 reduced [2Fe-2S]-[ferredoxin] + 2 H(+) [RHEA:24488]
  dimethylallyl diphosphate + 2 oxidized [2Fe-2S]-[ferredoxin] + H2O = (2E)-4-hydroxy-3-methylbut-2-enyl diphosphate + 2 reduced [2Fe-2S]-[ferredoxin] + 2 H(+) [RHEA:24825]
  Cofactors: [4Fe-4S] cluster
  Evidence for the pathway: by sequence model

Pathway: isopentenyl diphosphate biosynthesis via DXP pathway (isoprenoid biosynthesis) in Buchnera aphidicola subsp. Acyrthosiphon pisum (strain 5A).
